enabled by MAM3 Scer
Organism: Saccharomyces cerevisiae S288C
Type: Gene Ontology causal activity model

Steps, upstream to downstream:
1. activity of MAM3 [PMID 35087208]
   is causally upstream of or within step 2 (intracellular magnesium ion homeostasis) [PMID 35087208]

2. intracellular magnesium ion homeostasis
   occurs in: fungal-type vacuole [PMID 35087208]

Gene products: MAM3